A pathway in Mus musculus.

Interactions (the order is not curated; it follows the arrows of the diagram):
1. Il18 -> Ifng
2. Il18 drives transcription or translation of Myog (dashed line)
3. Adam10 -> Hbegf (dashed line)
4. Mstn -| proliferative response
5. Il1r1 acts on the receptor Il1a
6. Il1r1 drives transcription or translation of Myog
7. (Vegfa, Cyr61 (Ccn1)) -> angiogenesis
8. (Wdr1, Eif4e, Vegfa, Atf3, Jund, Cyr61 (Ccn1), Dusp14) -> protein synthesis
9. Eif4ebp1 -| protein synthesis
10. Nr4a3 drives transcription or translation of ?

Also drawn, without a connecting line: (Eif4e, Dusp14); (Atf3, Jund); Wdr1; Ankrd1; Zeb1

Genes and proteins (20): Wdr1, Eif4ebp1, Il1r1, Nr4a3, Il1a, Ifng, Eif4e, Vegfa, Atf3, Zeb1, Jund, Mstn, Adam10, Ccn1, Ankrd1, Dusp14, Hbegf, Ifrd1, Myog, Il18

This is the pathway: Hypertrophy model
Mus musculus pathway, WikiPathways WP202
This pathway was inferred from Homo sapiens pathway WP516 (r94803)] with a 90.0% conversion rate.
Classified as: heart disease; hypertrophic cardiomyopathy pathway; disease pathway

Model of the effects of resistance exercise on gene regulation in human quadriceps muscle after an acute bout of isotonic exercise.

Diagram labels: HB-EGF correlated; Extracellular; correlate to all 4 MINOR probes; -698; -634; +296; +500; Nucleus
References:
- Zambon AC et al. (2003) Time- and exercise-dependent gene regulation in human skeletal muscle. Genome Biol. PMID 14519196